adenosine(37) in tRNA (cpd41825) in ModelSEED biochemistry

Consumed in:
- DMAPP + adenosine(37) in tRNA <=> PPi + N(6)-dimethylallyladenosine(37) in tRNA (rxn49777)
- L-Threonylcarbamoyladenylate + adenosine(37) in tRNA <=> AMP + H+ + N(6)-L-threonylcarbamoyladenosine(37) in tRNA (rxn50598)
- 2 S-Adenosyl-L-methionine + 2 reduced [2Fe-2S]-[ferredoxin] + adenosine(37) in tRNA <=> S-Adenosyl-homocysteine + L-Methionine + 5'-Deoxyadenosine + 2 oxidized [2Fe-2S]-[ferredoxin] + 2-methyladenosine(37) in tRNA (rxn51708)